Organism: Homo sapiens
Category: Metabolic

Summary
Metabolites of Testosterone enanthate are predicted with biotransformer.

Proteins
Cytochrome P450 3A4 (CYP3A4, P08684)

Compounds and other labels in the diagram
Liver; Testosterone enanthate

References
PMID 35536252, PMID 11181494, PMID 3460094, PMID 3267210

Pathway: Testosterone enanthate Predicted Metabolism Pathway (SMP0174868, PW176551)